MNXR189582: D-glucose O-acetyltransferase

Reaction: acetyl-CoA + D-glucose = 6-O-acetyl-beta-D-glucose + CoA
Mass and charge balanced.
Compounds:
- acetyl-CoA (MNXM1104266; chebi:57288), C23H34N7O17P3S, charge -4, SMILES CC(=O)SCCNC(=O)CCNC(=O)[C@H](O)C(C)(C)COP(=O)([O-])OP(=O)([O-])OC[C@H]1O[C@@H](N2C=NC3=C2N=CN=C3N)[C@H](O)[C@@H]1OP(=O)([O-])[O-]
- D-glucose (MNXM1364061; chebi:4167), C6H12O6, charge 0, SMILES OC[C@H]1OC(O)[C@H](O)[C@@H](O)[C@@H]1O
- 6-O-acetyl-beta-D-glucose (MNXM722855; chebi:62111), C8H14O7, charge 0, SMILES CC(=O)OC[C@H]1O[C@@H](O)[C@H](O)[C@@H](O)[C@@H]1O
- CoA (MNXM727276; chebi:57287), C21H32N7O16P3S, charge -4, SMILES CC(C)(COP(=O)([O-])OP(=O)([O-])OC[C@H]1O[C@@H](N2C=NC3=C2N=CN=C3N)[C@H](O)[C@@H]1OP(=O)([O-])[O-])[C@@H](O)C(=O)NCCC(=O)NCCS
EC numbers: 2.3.1.79 (maltose O-acetyltransferase)

The same reaction in each source database:
- BiGG GLCATr (D-glucose O-acetyltransferase): 6-Acetyl-D-glucose + Coenzyme A = Acetyl-CoA + D-Glucose
- ModelSEED rxn08607 (D-glucose O-acetyltransferase; GLCATr): Acetyl-CoA + D-Glucose = CoA + 6-Acetyl-D-glucose
